Variant: IRF7 mutation
KEGG variant 3665v1, Homo sapiens
Type: Loss of function
Gene: IRF7  interferon regulatory factor 7 isoform a

[Variations]
- mutations; OmimVar: 616345

[Networks]
- TLR signaling (nt06517)

[Diseases]
- Defects of toll-like receptor signaling (H00096)

[References]
- Honda K et al. IRF-7 is the master regulator of type-I interferon-dependent immune responses. Nature 434:772-7 (2005) PMID:15800576
